CTP biosynthesis via de novo pathway in Acidiphilium cryptum (strain JF-5)

Class: Pyrimidine metabolism

Sub-pathway: UDP from UMP (UMPK route)
Step 1 of 1: Uridylate kinase, gene pyrH (Acry_2553), UniProt A5G1L2, EC 2.7.4.22
  UMP + ATP = UDP + ADP [RHEA:24400]
  Regulation: Inhibited by UTP.
  Location: Cytoplasm
  Function: Catalyzes the reversible phosphorylation of UMP to UDP.
  Evidence for the pathway: by sequence model

Sub-pathway: CTP from UDP
Step 2 of 2: CTP synthase, gene pyrG (Acry_1238), UniProt A5FXW7, EC 6.3.4.2
  UTP + L-glutamine + ATP + H2O = CTP + L-glutamate + ADP + phosphate + 2 H(+) [RHEA:26426]
  L-glutamine + H2O = L-glutamate + NH4(+) [RHEA:15889]
  UTP + NH4(+) + ATP = CTP + ADP + phosphate + 2 H(+) [RHEA:16597]
  Regulation: Allosterically activated by GTP, when glutamine is the substrate; GTP has no effect on the reaction when ammonia is the substrate. The allosteric effector GTP functions by stabilizing the protein conformation that binds the tetrahedral intermediate(s) formed during glutamine hydrolysis. Inhibited by the product CTP, via allosteric rather than competitive inhibition.
  Evidence for the pathway: by sequence model
